MECR (mitochondrial trans-2-enoyl-CoA reductase)
Signalling relations curated in SPIKE. Organism: Homo sapiens.

- Interacts with: RARA [PMID 9795230]